Pathway figure: Variants of ST8SIA1 Are Associated with Risk of Developing Multiple Sclerosis
Paper: Variants of ST8SIA1 Are Associated with Risk of Developing Multiple Sclerosis. Seema Husain, et al. PLoS One. 2008;3(7):e2653. PMC2440423, Figure 1

Caption: The three key regulatory enzymes in ganglioside biosynthesis, GM3 synthase (1), GD3 synthase ((2) from the ST8SIA1gene), and N-acetylgalactosaminyltransferase ( GalNAcT) are shown. Ganglioside biosynthesis initiates with a stepwise glycosylation of ceramide (cer) to form glucosylceramide (GlcCer) and lactosylceramide (LacCer) mediated by the enzyme ceramide glucosyltransferase (CGT) and lactosylceramide synthase (LCS) respectively . The action of different sialyltransferases converts LacCer into gangliosides GM3 and then GD3G. Sequential addition of N-acetylgalactosamine (GalNac), galactose and sialic acid residues generate the a-series and b-series respectively.
